Type: protein
Organism: Homo sapiens

Curated causal relations that act on it:
1. AKT (protein family: AKT1, AKT2, AKT3) acts, with unknown effect, on [this protein] by phosphorylation at Ser52 (TRRTRTFsATVRASQ).
  Evidence (PMID 15910284; Homo sapiens, kidney): These and other results demonstrate that crhsp24 is phosphorylated at ser52 by pkbalpha in response to igf-1, at ser52 by pkbalpha and rsk in response to egf
2. AKT1 (RAC-alpha serine/threonine-protein kinase) acts, with unknown effect, on [this protein] by phosphorylation at Ser52 (TRRTRTFsATVRASQ).
  Evidence (PMID 15910284; Homo sapiens, kidney): These and other results demonstrate that crhsp24 is phosphorylated at ser52 by pkbalpha in response to igf-1, at ser52 by pkbalpha and rsk in response to egf
3. DYRK2 (Dual specificity tyrosine-phosphorylation-regulated kinase 2) acts, with unknown effect, on [this protein] by phosphorylation at Ser30 (TPRSRERsPSPLRGN), Ser41 (LRGNVVPsPLPTRRT), Ser32 (RSRERSPsPLRGNVV).
  Evidence (PMID 15910284; Homo sapiens, kidney): Dyrk2 (dual-specificity tyrosine-phosphorylated and -regulated protein kinase 2) phosphorylated crhsp24 at ser30, ser32 and ser41 in vitro, and ser41 was identified as a site phosphorylated in cells.
  Evidence (PMID 21177848; Homo sapiens): Ser41 is known to be phosphorylated by a dyrk isoform in serum-fed or -starved cells (21). A phosphomimetic mutation of ser41 to asp resulted in complete loss of human crhsp-24 binding ability whether in the oxidative state or not
4. RPS6K (protein family: RPS6KA5, RPS6KA4, RPS6KA3, RPS6KA2, RPS6KA1) acts, with unknown effect, on [this protein] by phosphorylation at Ser52 (TRRTRTFsATVRASQ).
  Evidence (PMID 15910284; Homo sapiens, kidney): These and other results demonstrate that crhsp24 is phosphorylated at ser52 by pkbalpha in response to igf-1, at ser52 by pkbalpha and rsk in response to egf
5. RPS6KA1 (Ribosomal protein S6 kinase alpha-1) acts, with unknown effect, on [this protein] by phosphorylation at Ser52 (TRRTRTFsATVRASQ).
  Evidence (PMID 15910284; Homo sapiens, kidney): These and other results demonstrate that crhsp24 is phosphorylated at ser52 by pkbalpha in response to igf-1, at ser52 by pkbalpha and rsk in response to egf

Regulated entity: CARHSP1
Identifier: Q9Y2V2
Protein name: Calcium-regulated heat-stable protein 1